Fbxl5 (MGI:MGI:2152883)
GO-CAM causal activity model. Organism: Mus musculus.

Annotated activities:
- Fbxl5 acts causally upstream of or within multicellular organismal-level iron ion homeostasis (occurs in liver) [PMID 21907140]
- Fbxl5 acts causally upstream of or within positive regulation of protein catabolic process [PMID 21907140]
- Fbxl5 acts causally upstream of or within multicellular organismal-level iron ion homeostasis [PMID 21907140]